EC 2.7.1.106: glucose-1,6-bisphosphate synthase (BRENDA)
Reaction: 3-phospho-D-glyceroyl phosphate + alpha-D-glucose 1-phosphate = 3-phospho-D-glycerate + alpha-D-Glucose 1,6-bisphosphate
Class: Transferases > Transferring phosphorus-containing groups > Phosphotransferases with an alcohol group as acceptor
Synonyms: glucose 1,6-diphosphate synthase, glucose-1,6-bisphosphate synthetase, PGM2L1, phosphoglucomutase 2
KEGG pathways: Starch and sucrose metabolism

Rose, I.A.; Warms, J.V.B.; Kaklij, G. A specific enzyme for glucose 1,6-bisphosphate synthesis (1975), J. Biol. Chem., 250, 3466-3470.
Organisms: Mus musculus
Natural substrates and products: 3-phospho-D-glyceroyl phosphate + D-glucose 1-phosphate <=> 3-phospho-D-glycerate + D-glucose 1,6-bisphosphate (responsible for glucose 1,6-diphosphate biosynthesis in brain)
Substrates and products: 3-phospho-D-glyceroyl phosphate + D-glucose 1-phosphate <=> 3-phospho-D-glycerate + D-glucose 1,6-bisphosphate (i.e. 1,3-diphosphoglycerate); 3-phospho-D-glyceroyl phosphate + D-glucose 1-phosphate <=> 3-phospho-D-glycerate + D-glucose 1,6-bisphosphate (no phosphoryl donors are acetyl phosphate, ATP, phosphoenolpyruvate, creatine phosphate, fructose 1,6-diphosphate); 3-phospho-D-glyceroyl phosphate + D-glucose 1-phosphate <=> 3-phospho-D-glycerate + D-glucose 1,6-bisphosphate (little or no acceptor activity: glucose, glucose 6-sulfate, glucosamine 6-phosphate, 2-deoxy-glucose 6-phosphate, 3-phosphoglycerate, galactose or fructose monophosphates); 3-phospho-D-glyceroyl phosphate + D-glucose 1-phosphate <=> 3-phospho-D-glycerate + D-glucose 1,6-bisphosphate (no acceptor activity mannose 6-phosphate); 3-phospho-D-glyceroyl phosphate + D-glucose 6-phosphate -> 3-phospho-D-glycerate + D-glucose 1,6-bisphosphate (phosphorylation at 56% the rate of glucose 1-phosphate); 3-phospho-D-glyceroyl phosphate + D-mannose 1-phosphate -> 3-phospho-D-glycerate + D-mannose 1,6-bisphosphate (phosphorylation at 81% the rate of glucose 1-phosphate)
Metals and ions: Ca2+ (requirement, can be replaced by Mg2+, Mn2+, Zn2+, Ni2+, Co2+, Cd2+); Cd2+ (requirement, can be replaced by Mg2+, Mn2+, Ca2+, Zn2+, Ni2+, Co2+); Co2+ (requirement, can be replaced by Mg2+, Mn2+, Ca2+, Zn2+, Ni2+, Cd2+); Mg2+ (requirement, can be replaced by Mn2+, Ca2+, Zn2+, Ni2+, Co2+, Cd2+); Mn2+ (requirement, can be replaced by Mg2+, Ca2+, Zn2+, Ni2+, Co2+, Cd2+); Ni2+ (requirement, can be replaced by Mg2+, Mn2+, Ca2+, Zn2+, Co2+, Cd2+); Zn2+ (requirement, can be replaced by Mg2+, Mn2+, Ca2+, Ni2+, Co2+, Cd2+)
Inhibitors (-): acetyl-CoA; D-fructose 1,6-diphosphate; D-glucose 1,6-diphosphate; glycerate 2,3-diphosphate; Glycerate 3-phosphate (weak); Imidazole/EDTA; phosphate; phosphoenolpyruvate (strong)
Localisation: soluble
Source tissue: brain
pH optimum: 8
pH range: 7.3-8.7 (about half-maximal activity at pH 7.3 and 8.7)
Temperature optimum: 25 °C (assay at)
Purification: partial

Ueda, M.; Hirose, M.; Sasaki, R.; Chiba, H. Regulation of glucose 1,6-bisphosphate level in liver. III. Purification and properties of bovine glucose 1,6-bisphosphate synthase (1978), J. Biochem., 83, 1721-1730.
Organisms: Bos taurus
Natural substrates and products: 3-phospho-D-glyceroyl phosphate + D-glucose 1-phosphate <=> 3-phospho-D-glycerate + D-glucose 1,6-bisphosphate
Substrates and products: 3-phospho-D-glyceroyl phosphate + D-glucose 1-phosphate <=> 3-phospho-D-glycerate + D-glucose 1,6-bisphosphate (i.e. 1,3-diphosphoglycerate); 3-phospho-D-glyceroyl phosphate + D-glucose 1-phosphate <=> 3-phospho-D-glycerate + D-glucose 1,6-bisphosphate (specific for 3-phospho-D-glyceroyl phosphate); 3-phospho-D-glyceroyl phosphate + D-glucose 1-phosphate <=> 3-phospho-D-glycerate + D-glucose 1,6-bisphosphate (no acceptor activity mannose 6-phosphate); 3-phospho-D-glyceroyl phosphate + D-glucose 6-phosphate -> 3-phospho-D-glycerate + D-glucose 1,6-bisphosphate; 3-phospho-D-glyceroyl phosphate + D-mannose 1-phosphate -> 3-phospho-D-glycerate + D-mannose 1,6-bisphosphate
Metals and ions: Mg2+
Inhibitors (-): D-fructose 1,6-diphosphate (strong, liver); glycerate 2,3-diphosphate (strong, liver); phosphoenolpyruvate (strong)
KM: 0.00023 mM for 3-phospho-D-glyceroyl 1-phosphate (25°C, pH 7.5, liver enzyme peak I); 0.00028 mM for 3-phospho-D-glyceroyl 1-phosphate (25°C, pH 7.5, liver enzyme peak II); 0.00045 mM for 3-phospho-D-glyceroyl 1-phosphate (25°C, pH 7.5, erythrocyte enzyme); 0.009 mM for D-glucose 1-phosphate (25°C, pH 7.5, liver enzyme peak I); 0.015 mM for D-glucose 6-phosphate (25°C, pH 7.5, liver enzyme peak I); 0.059 mM for D-glucose 1-phosphate (25°C, pH 7.5, liver enzyme peak II); 0.061 mM for D-glucose 6-phosphate (25°C, pH 7.5, liver enzyme peak II); 0.16 mM for D-glucose 1-phosphate (25°C, pH 7.5, erythrocyte enzyme)
Specific activity: 0.0045 µmol/min/mg (liver enzyme); 0.136 µmol/min/mg (erythrocyte enzyme)
Localisation: soluble
Source tissue: erythrocyte; liver
Temperature optimum: 25 °C (assay at)
Purification: liver: 2 isozymes

Rose, I.A.; Warms, J.V.B.; Wong, L.J. Inhibitors of glucose-1,6-bisphosphate synthase (1977), J. Biol. Chem., 252, 4262-4268.
Organisms: Bos taurus
Substrates and products: 3-phospho-D-glyceroyl phosphate + D-glucose 1-phosphate <=> 3-phospho-D-glycerate + D-glucose 1,6-bisphosphate
Metals and ions: Co2+ (tightly bound, can replace Zn2+); Mg2+ (no activation of enzyme in Zn-form); Mg2+ (activation, easily dissociates from enzyme protein); Mg2+ (Km-value: 1 mM); Zn2+ (Zn-form of the enzyme: tightly bound, about 65% of brain enzyme in Zn-form)
Inhibitors (-): cis/trans-aconitate; citrate; D-fructose 1,6-diphosphate; D-glucose 1,6-diphosphate; Glutarate (weak); glycerate 2,3-diphosphate; Glycerate 3-phosphate; isocitrate; K+ (weak); L-malate (weak); Li+ (strong, dilution, Co2+ or Zn2+ protects, not Ca2+, Mg2+ or Mn2+); no inhibition by adipate or succinate; Na+ (weak); phosphate; phosphoenolpyruvate (strong); tricarballylate
KM: 0.000087 mM for 3-phospho-D-glyceroyl 1-phosphate (23°C, pH 8, Mg2+-enzyme in brain); 0.000091 mM for 3-phospho-D-glyceroyl 1-phosphate (23°C, pH 8, Zn2+-enzyme in brain); 0.09 mM for D-glucose 1-phosphate (23°C, pH 8, Mg2+- and Zn2+-enzyme in brain)
Source tissue: brain
Temperature optimum: 25 °C (assay at)

Maliekal, P.; Sokolova, T.; Vertommen, D.; Veiga-da-Cunha, M.; Van Schaftingen, E. Molecular identification of mammalian phosphopentomutase and glucose-1,6-bisphosphate synthase, two members of the alpha-D-phosphohexomutase family (2007), J. Biol. Chem., 282, 31844-31851.
Organisms: Homo sapiens
Inhibitors (-): 2,3-bisphosphoglycerate (0.2 mM, strong inhibitor); D-Glucose 1,6-bisphosphate (0.01 mM, 50% inhibition); glycerol 3-phosphate (0.2 mM, strong inhibitor)
Source tissue: brain; erythrocyte
Cloning: expression in Escherichia coli as fusion protein with a polyHis tag at their N-terminus
Names used: PGM2L1; phosphoglucomutase 2